Reaction: H(+) [side 1] + ADP [side 1] + S-(5-acetamido-2-hydroxyphenyl)cysteine [side 2] + phosphate [side 1] = ATP [side 1] + S-(5-acetamido-2-hydroxyphenyl)cysteine [side 1] + H2O [side 1]
Mass and charge balanced. Transport between compartments.
Compounds:
- H(+) (MNXM1; mnx:PROTON), H, charge 1, SMILES [H+]
- ADP (MNXM40333; chebi:456216), C10H12N5O10P2, charge -3, SMILES NC1=NC=NC2=C1N=CN2[C@@H]1O[C@H](COP(=O)([O-])OP(=O)([O-])[O-])[C@@H](O)[C@H]1O
- S-(5-acetamido-2-hydroxyphenyl)cysteine (MNXM681236; chebi:133066), C11H14N2O4S, charge 0, SMILES CC(=O)NC1=CC=C(O)C(SCC(N)C(=O)O)=C1
- phosphate (MNXM9; chebi:43474), HO4P, charge -2, SMILES [H]OP(=O)([O-])[O-]
- ATP (MNXM3; chebi:30616), C10H12N5O13P3, charge -4, SMILES NC1=NC=NC2=C1N=CN2[C@@H]1O[C@H](COP(=O)([O-])OP(=O)([O-])OP(=O)([O-])[O-])[C@@H](O)[C@H]1O
- H2O (WATER; mnx:WATER), H2O, charge 0, SMILES [H]O[H]

The same reaction in each source database:
- BiGG: ADP C10H12N5O10P2 [cytosol] + H+ [cytosol] + Phosphate [cytosol] + Cysteine-conjugate-acetaminophen [extracellular] = ATP C10H12N5O13P3 [cytosol] + H2O H2O [cytosol] + Cysteine-conjugate-acetaminophen [cytosol]
- VMH: Water [cytosol] + ATP [cytosol] + cysteine-conjugate-acetaminophen [cytosol] => h [cytosol] + ADP [cytosol] + hydrogenphosphate [cytosol] + cysteine-conjugate-acetaminophen [extracellular]

Names: Efflux of cysteine-conjugate-acetaminophen into hepatic vein

Source identifiers: BiGG CYSAMPtev, VMH CYSAMPtev
MetaNetX MNXR155424
